ERK cascade ( NGF signaling pathway )
Source: INOH, through Pathway Commons. Organism: Homo sapiens.
Genes (5): ELK1, MAP2K1, MAP2K2, MAPK1, MAPK3
These relations were computed from reaction records, so a cited paper may support only one of the underlying steps. Where INOH names a whole class, such as kinases, every member is listed, tested or not.

Binary relations derived from the pathway's reactions:
MAP2K1 changes the state of MAPK1 [PMID 1330321, 1381507, 3287375, 7559390, 7651428, 7898932 and 983 more]; MAPK3 [PMID 1330321, 1381507, 1835084, 3287375, 7535768, 7559390 and 1109 more].
MAP2K2 changes the state of MAPK1 [PMID 1330321, 1381507, 3287375, 7559390, 7651428, 7898932 and 154 more]; MAPK3 [PMID 1330321, 1381507, 1835084, 3287375, 7535768, 7559390 and 1099 more].
Each of MAPK1, MAPK3 changes the state of ELK1 [PMID 7588619, 7889942, 8007980, 8262053, 8386592, 8477450 and 45 more].
MAP2K1 controls phosphorylation of MAPK1 [PMID 1330321, 1381507, 7559390, 7651428, 7898932, 7992057 and 938 more]; MAPK3 [PMID 1330321, 1381507, 1835084, 7535768, 7559390, 7651428 and 1060 more].
MAP2K2 controls phosphorylation of MAPK1 [PMID 1330321, 1381507, 7559390, 7651428, 7898932, 7992057 and 110 more]; MAPK3 [PMID 1330321, 1381507, 1835084, 7535768, 7559390, 7651428 and 1059 more].
Each of MAPK1, MAPK3 controls phosphorylation of ELK1 [PMID 7588619, 7889942, 8007980, 8262053, 8386592, 8477450 and 42 more].